Pathway figure: Aspirin blocks signaling pathway involved in platelet activation as laid out by our algorithm
Paper: An algorithm for automated layout of process description maps drawn in SBGN. Begum Genc, et al. Bioinformatics. 2016 Jan 1;32(1):77-84. PMC4681988, F14
Automatic matches of the figure's words to Homo sapiens gene names (unchecked): MAPK3, MAPK1, MAP2, RAE1, PTGS1, INA, RAF1, PLCB1, HRAS, GNGT1, F2RL3, GNB1, GNAI1, F2, F2R
